Organism: Homo sapiens
Modification: palmitoylation

Substrates and sites (the sources may list a subunit or partner of the modifying enzyme):
- AKAP5: Cys36 [SIGNOR; PMID 25589740]; Cys129 [SIGNOR; PMID 25589740]
- CKAP4: Cys100 [dbPTM; PMID 19144824, 8314870]
- NDE1: Cys274 [dbPTM; PMID 19927128]
- NDEL1: Cys273 [dbPTM; PMID 19927128]

Enzyme: ZDHHC2
Protein name: Palmitoyltransferase ZDHHC2